Ageing-Associated Transcriptomic Alterations in Peri-Implantitis Pathology: A Bioinformatic Study
Ageing-Associated Transcriptomic Alterations in Peri-Implantitis Pathology: A Bioinformatic Study. Zhaojun Tian. Dis Markers. 2022;2022:8456968. PMC9578877, F12

Regulatory relationship of key age-related PI gene. (a) Key age-related PI gene, TF, and drug relationship. The interaction score is a static score in DGIdb. We only show nodes with an interaction group score ≥ 4, and the other nodes are hidden. (b) Key age-related PI gene and pathway relationship.

Text mining of the figure suggests these Homo sapiens genes: ALOX5AP, MAPT, TP53, FAR2, CBFB, GATA2, FOXP3, RELA, INS, POR, GAPDH, SREBF1, IKBKB, KRAS, FAS, INSR, SDHC, CYCS, MTOR, APP, HOXA9, GZMK, TF, TXN, MAX, IGH, JUN, FGF23, FOS, TAB2, MAP3K7, VEGFC, AREG, EGF, TRADD, FGF21, NFKB2, PDGFRA, VEGFA, PDGFRB, IGF2, FGFR3, HGF, ERBB2
Text mining of the figure suggests these Mus musculus genes: Alox5ap, pl, Mapt, Far2, Cbfb, Gata2, Foxp3, Rela, Por, Gapdh, Srebf1, Ikbkb, Kras, Fas, Insr, Sdhc, Cycs, ras, Mtor, App, Nras, Hoxa9, Gzmk, Max, Igh, Jun, Fgf23, Fos, Tab2, Map3k7, Vegfc, Areg, Egf, Tradd, Fgf21, Nfkb2, Pdgfra, Vegfa, Pdgfrb, Igf2, Fgfr3, Ngp, Hgf, Erbb2
